The polyamines, spermine, spermidine and their diamine precursor, putrescine, are naturally occurring polycations that are essential for the normal growth and proliferation of all cells
Mechanistic And Structural Analysis of Human Spermidine/spermine N1-Acetyltransferase [hSSAT]. Subray S. Hegde, et al. Biochemistry. ;46(24):7187-7195. PMC2518666, F7

The polyamines, spermine, spermidine and their diamine precursor, putrescine, are naturally occurring polycations that are essential for the normal growth and proliferation of all cells. These ubiquitous molecules play an important role in numerous physiological functions such as cell growth and proliferation, nucleic acid and protein synthesis, cell adhesion and repair of the extracellular matrix, immunity, etc. (– and references therein). The cellular concentrations of these compounds are highly regulated via biosynthesis, transport, degradation and interconversion of these molecules and also through the induction and degradation of the enzymes involved in their biosynthesis and degradation. A reduced level of polyamines has been shown to affect cell proliferation, migration, and cause defective embryo development, while over accumulation induces apoptosis and cell transformation (). Altered levels of polyamines have been found in disease conditions such as Alzheimer’s disease (), cystic fibrosis (,) and in a variety of tumor and cancer cells (–). The polyamine metabolic pathway in higher mammals, including humans is well understood (, , and references therein). The first committed and regulatory step in the polyamine biosynthetic pathway is the conversion of ornithine to putrescine by ornithine decarboxylase (). The successive polyamines, spermidine and spermine are then synthesized by the sequential addition of aminopropyl groups to putrescine catalyzed by their respective synthases (). Spermidine/spermine N1-acetyltransferase (SSAT), the key enzyme in the catabolism of eukaryotic polyamines, acetylates spermine and spermidine and the mono-acetylated spermidine/spermine are either degraded by N1-acetylpolyamine oxidase or exported from the cell. The SSAT level is very low under normal conditions and is rapidly induced by a variety of stimuli such as hormones and growth factors, toxic compounds, polyamines and polyamine analogs, certain drugs and pathophysiological conditions ().
